Ligand: [3H]strychnine
Type: synthetic organic

Targets:
Glycine Receptor (All subtypes) (antagonist; pKd 8.5; rat; PMID 1326295)
Glycine Receptor (All subtypes) (antagonist; pKd 8.5; human; PMID 3037383, 1326295)
glycine receptor α1 subunit [GLRA1] (antagonist, non-selective; human)
glycine receptor α2 subunit [GLRA2] (antagonist, non-selective; human)
glycine receptor α3 subunit [GLRA3] (antagonist, non-selective; human)